Pathway figure: Influence of micronutrients on bone metabolism
Paper: Complex Analysis of Micronutrient Levels and Bone Mineral Density in Patients with Different Types of Osteogenesis Imperfecta. Diana Valeeva, et al. Diagnostics (Basel). 2025 Feb;15(3). PMC11817190, F3
Text mining of the figure suggests these Homo sapiens genes: MSC, RUNX2, SOST, DKK1, PTH

Caption: The influence of micronutrients on bone metabolism. OPG—osteoprotegerin, MSC—mesenchymal progenitor cell, RUNX2—Runt-related transcription factor 2, OSX—Osteoblast-specific Transcription Factor Osterix, WNT/b-catenin, SOST—Sclerostin gene, DKK1—Dickkopf WNT Signaling Pathway Inhibitor 1, RANKL—Tumor necrosis factor Superfamily Member 11 (Tumor necrosis factor ligand Superfamily Member 1), RANK, PTH—parathyroid hormone, HSC—hematopoietic progenitor cell, Mg—magnesium, Zn—zinc, Cu—copper, P—phosphorus, and Ca—calcium. Green lines—positive influence; red lines—negative influence
